Pathway figure: Selected results of natural product-based nanomedicines against liver disease
Paper: Recent advances in self-targeting natural product-based nanomedicines. Haifan Liu, et al. J Nanobiotechnology. 2025;23(NA). PMC11749302, F3
Candidate Homo sapiens genes, from OCR of the figure and alias matching: MSN, GAL, MPL, UBR5

Caption: Selected results of natural product-based nanomedicines against liver disease. a The synthesis route of MSN-GA-CUR and its therapeutic effect through the targeted delivery of GA receptor to the tumor site, among which CLSM image shows HepG2 cells incubated with 100 μg/mL C-6-MSN-GA (I), C-6- MSN (II) after 30 min [84]. Copyright 2017 Lv et al. b The synthetic route of AAAF@Cur and its pathway through ASGP-R targeted delivery of its to tumor sites to play a therapeutic role, where the bar graph illustrates the cell viability of HepG2 cells 24 h AAAF@Cur micellar and free Cur under hypoxic and normoxic conditions [40]. Copyright 2021 The Author(s). c The synthetic route of Gal-MPL/Lut and its targeted delivery to tumor sites through ASGPR are shown as oil red O staining (top) and Bodipy staining (bottom) of HepG2 cells [85], Copyright 2023 Elsevier B.V. d The synthetic route of ECH@AMPG and its passage through the ubiquitin protein ligase E3 component N-recognin 5 (UBR5) targeted delivery to the tumor site to play a therapeutic role, and in vivo small animal imaging showed the survival of HepG2 cells after different drug interventions [86]. Copyright the Author(s) 2022. Several elements in the image were obtained from https://biogdp.com [87]
